Caption: The rectangles from left to right represent 4°C, 20°C and UV-C treated fruits. ACO, Aconitase; CS, Citrate synthesis; IDH, Isocitrate dehydrogenase; PEPC, Phosphoenolpyruvate carboxylase; PEPCK, Phosphoenolpyruvate carboxylase kinase; PDH, Pyruvate dehydrogenase; NAD-MDH, NAD-malate dehydrogenase; NADP-ME, NADP- malic enzyme; PPDK, Pyruvate orthophosphate dikinase; SDH, Succinate dehydrogenase; SKDH, Shikimate dehydrogenase.
Paper: UV-C treatment promotes quality of early ripening apple fruit by regulating malate metabolizing genes during postharvest storage. Jakaria Chowdhury Onik, et al. PLoS One. 2019;14(4):e0215472. PMC6467447, Fig 5
Pathway figure: UV-C treatment promotes quality of early ripening apple fruit by regulating malate metabolizing genes during postharvest storage
